1,3-propane sultone
Rattus norvegicus, Comparative Toxicogenomics Database, MeSH C003218

1,3-propane sultone results in decreased lipidation of protein:
- Cd59b (PMID 27931811)

1,3-propane sultone results in increased mutagenesis of:
- Piga (PMID 22923490)

1,3-propane sultone results in increased mutagenesis of gene:
- Piga (PMID 32659469)

Interactions in context:
- 1,3-propane sultone results in increased mutagenesis of and results in decreased activity of PIGA protein (PMID 27931811)

Effects on cell and tissue processes:
- 1,3-propane sultone results in increased cellular response to DNA damage stimulus, in Liver (PMID 32659469)
- 1,3-propane sultone results in increased cellular response to DNA damage stimulus, in Stomach (PMID 32659469)
- 1,3-propane sultone results in decreased GPI anchor biosynthetic process, in Reticulocytes (PMID 27931811)
- 1,3-propane sultone results in increased micronucleus organization, in Bone Marrow, Erythrocytes (PMID 32659469)
